Curated chemical-gene interactions, Comparative Toxicogenomics Database
Organism: Rattus norvegicus

The compound results in decreased expression of mRNA:
- Ifng, Il10, Il1a, Il1b, Il2, Il3, Il4, Il5, Il6, Lta, Tnf (PMID 15580020)

The compound results in increased expression of protein:
- Crp, Il1b, Mpo, Rela, Stat1, Tnf (PMID 32569593)
- Acta2, Col1a2, Col3a1 (PMID 34153408)

The compound results in increased expression of mRNA:
- Ptafr, Reg3b (PMID 32569593)

The compound results in decreased activity of protein:
- Cat (PMID 32569593)

The compound results in increased secretion of protein:
- Sst (PMID 17961553)

Interactions in context:
- Nicotine promotes the reaction [the compound results in increased expression of ACTA2 protein] (PMID 34153408)
- the compound inhibits the reaction [Indomethacin results in decreased activity of CAT protein] (PMID 37483153)
- Carvedilol inhibits the reaction [the compound results in decreased activity of CAT protein] (PMID 32569593)
- Nicotine promotes the reaction [the compound results in increased expression of COL1A2 protein] (PMID 34153408)
- Nicotine promotes the reaction [the compound results in increased expression of COL3A1 protein] (PMID 34153408)
- Carvedilol inhibits the reaction [the compound results in increased expression of CRP protein] (PMID 32569593)
- [bafilomycin A1 co-treated with EGF protein] results in decreased abundance of the compound (PMID 22689575)
- Cycloheximide inhibits the reaction [[bafilomycin A1 co-treated with EGF protein] results in decreased abundance of the compound] (PMID 22689575)
- Carvedilol inhibits the reaction [the compound results in increased expression of IL1B protein] (PMID 32569593)
- the compound inhibits the reaction [Indomethacin results in increased activity of MPO protein] (PMID 37483153)
- Carvedilol inhibits the reaction [the compound results in increased expression of MPO protein] (PMID 32569593)
- the compound inhibits the reaction [Indomethacin results in increased expression of NFKBIB mRNA] (PMID 37483153)
- NG-Nitroarginine Methyl Ester inhibits the reaction [the compound inhibits the reaction [Indomethacin results in increased expression of NFKBIB mRNA]] (PMID 37483153)
- the compound inhibits the reaction [Indomethacin results in increased expression of NOS2 mRNA] (PMID 37483153)
- NG-Nitroarginine Methyl Ester inhibits the reaction [the compound inhibits the reaction [Indomethacin results in increased expression of NOS2 mRNA]] (PMID 37483153)
- Carvedilol inhibits the reaction [the compound results in increased expression of PTAFR mRNA] (PMID 32569593)
- the compound inhibits the reaction [Indomethacin results in increased expression of PTGS2 mRNA] (PMID 37483153)
- NG-Nitroarginine Methyl Ester inhibits the reaction [the compound inhibits the reaction [Indomethacin results in increased expression of PTGS2 mRNA]] (PMID 37483153)
- Carvedilol inhibits the reaction [the compound results in increased expression of REG3B mRNA] (PMID 32569593)
- Carvedilol inhibits the reaction [the compound results in increased expression of RELA protein] (PMID 32569593)
- Carvedilol inhibits the reaction [the compound results in increased expression of STAT1 protein] (PMID 32569593)
- Carvedilol inhibits the reaction [the compound results in increased expression of TNF protein] (PMID 32569593)

Effects on cell and tissue processes:
- the compound results in increased alpha-amylase activity, in Serum (PMID 32569593)
- Carvedilol inhibits the reaction [the compound results in increased alpha-amylase activity], in Serum (PMID 32569593)
- [Clay affects amino acid metabolic process] which results in increased abundance of the compound, in Liver (PMID 34517062)
- [ershiwuwei shanhu affects amino acid metabolic process] which results in decreased abundance of the compound, in Liver (PMID 34517062)
- [[Dietary Sucrose co-treated with lard] affects arginine metabolic process] which results in increased abundance of the compound, in Serum (PMID 32581811)
- [Trichloroethylene affects arginine metabolic process] which results in increased abundance of the compound, in Amniotic Fluid (PMID 35301063)
- the compound affects the reaction [NG-Nitroarginine Methyl Ester affects the reaction [[Raloxifene Hydrochloride affects cGMP metabolic process] which affects the abundance of Cyclic GMP]], in Aorta (PMID 28138957)
- the compound results in increased collagen fibril organization, in Pancreas (PMID 34153408)
- Nicotine promotes the reaction [the compound results in increased collagen fibril organization], in Pancreas (PMID 34153408)
- the compound inhibits the reaction [[Indomethacin results in increased detection of oxidative stress] which results in decreased abundance of Glutathione], in Gastric Mucosa (PMID 37483153)
- the compound inhibits the reaction [[Indomethacin results in increased detection of oxidative stress] which results in decreased abundance of Nitrites], in Gastric Mucosa (PMID 37483153)
- the compound inhibits the reaction [[Indomethacin results in increased detection of oxidative stress] which results in decreased activity of CAT protein], in Gastric Mucosa (PMID 37483153)
- the compound inhibits the reaction [[Indomethacin results in increased detection of oxidative stress] which results in increased abundance of Malondialdehyde], in Gastric Mucosa (PMID 37483153)
- NG-Nitroarginine Methyl Ester inhibits the reaction [the compound inhibits the reaction [[Indomethacin results in increased detection of oxidative stress] which results in decreased abundance of Glutathione]], in Gastric Mucosa (PMID 37483153)
- NG-Nitroarginine Methyl Ester inhibits the reaction [the compound inhibits the reaction [[Indomethacin results in increased detection of oxidative stress] which results in increased abundance of Malondialdehyde]], in Gastric Mucosa (PMID 37483153)
- the compound affects glutathione metabolic process, in Pancreas (PMID 32569593)
- [the compound affects glutathione metabolic process] which results in decreased abundance of Glutathione, in Pancreas (PMID 32569593)
- Carvedilol inhibits the reaction [[the compound affects glutathione metabolic process] which results in decreased abundance of Glutathione], in Pancreas (PMID 32569593)
- the compound results in increased lipase activity, in Serum (PMID 32569593)
- Carvedilol inhibits the reaction [the compound results in increased lipase activity], in Serum (PMID 32569593)
- the compound affects lipid catabolic process, in Pancreas (PMID 32569593)
- [the compound affects lipid catabolic process] which results in increased abundance of Malondialdehyde, in Pancreas (PMID 32569593)
- Carvedilol inhibits the reaction [[the compound affects lipid catabolic process] which results in increased abundance of Malondialdehyde], in Pancreas (PMID 32569593)
- [Plant Extracts affects metabolic process] which results in increased abundance of the compound, in Serum (PMID 34089294)
- the compound inhibits the reaction [NG-Nitroarginine Methyl Ester inhibits the reaction [Raloxifene Hydrochloride inhibits the reaction [15-Hydroxy-11 alpha,9 alpha-(epoxymethano)prosta-5,13-dienoic Acid results in increased muscle contraction]]], in Aorta (PMID 28138957)
- the compound inhibits the reaction [pimagedine inhibits the reaction [Raloxifene Hydrochloride inhibits the reaction [15-Hydroxy-11 alpha,9 alpha-(epoxymethano)prosta-5,13-dienoic Acid results in increased muscle contraction]]], in Aorta (PMID 28138957)
- the compound inhibits the reaction [Canavanine results in increased positive regulation of necrotic cell death], in PC12 Cells (PMID 28470567)
- the compound inhibits the reaction [[Indomethacin affects prostaglandin metabolic process] which results in decreased abundance of Dinoprostone], in Gastric Mucosa (PMID 37483153)
- NG-Nitroarginine Methyl Ester inhibits the reaction [the compound inhibits the reaction [[Indomethacin affects prostaglandin metabolic process] which results in decreased abundance of Dinoprostone]], in Gastric Mucosa (PMID 37483153)
- [Caffeine affects regulation of metabolic process] which results in decreased abundance of the compound, in Serum (PMID 31568846)

Compound: Arginine (MeSH D001120)
